# ZNF831
Organism: Homo sapiens
Identifier: Q5JPB2
Protein name: Zinc finger protein 831

Regulation collected from pathway and interaction resources:
- FOXP3 (Forkhead box protein P3) regulates transcription of ZNF831 [HTRIdb; PMID 20554955]